MRPS2: pathway-derived functional interactions
Reactome functional interaction network. Organism: Homo sapiens.

- MRPS2 acts on [catalysis, same complex, shared input] GADD45GIP1, MRPL1, MRPL10, MRPL11, MRPL12, MRPL13, MRPL14, MRPL15, MRPL16, MRPL17, MRPL18, MRPL19, MRPL2, MRPL20, MRPL21, MRPL22, MRPL23, MRPL24, MRPL27, MRPL28, MRPL3, MRPL30, MRPL32, MRPL33, MRPL34, MRPL35, MRPL36, MRPL37, MRPL38, MRPL39, MRPL4, MRPL40, MRPL41, MRPL42, MRPL43, MRPL44, MRPL45, MRPL46, MRPL47, MRPL48, MRPL49, MRPL50, MRPL51, MRPL52, MRPL53, MRPL54, MRPL55, MRPL57, MRPL58, MRPL9, OXA1L.
- MRPS2 is functionally linked, without direction, to [same complex, shared input] GFM1, GFM2, LONP1, MRRF, MTIF2, MTIF3, MTRF1L, TUFM.
- MRPS2 is functionally linked, without direction, to [same complex] AURKAIP1, CHCHD1, DAP3, ERAL1, KGD4, MRPS10, MRPS11, MRPS12, MRPS14, MRPS15, MRPS16, MRPS17, MRPS18A, MRPS18B, MRPS18C, MRPS21, MRPS22, MRPS23, MRPS24, MRPS25, MRPS26, MRPS27, MRPS28, MRPS30, MRPS31, MRPS33, MRPS34, MRPS35, MRPS5, MRPS6, MRPS7, MRPS9, PTCD3.